Iso-bile Acid Biosynthesis

ModelSEED biochemistry holds 8 reactions in this class.

Broader classes: Sterol Biosynthesis; Fatty Acid and Lipid Biosynthesis

Pathways whose reactions all fall in this class (2):
- iso-bile acids biosynthesis I (4 reactions)
- iso-bile acids biosynthesis II (4 reactions)